Target: Sodium/hydrogen exchanger 3
Class: transporter
Family: SLC9 family of sodium/hydrogen exchangers
Genes: human SLC9A3; mouse Slc9a3; rat Slc9a3

Ligands:
1. Approved drug: amiloride (inhibitor, inhibition; pKi 4.0; rat; PMID 12832126)
2. Approved drug: tenapanor (inhibitor, inhibition; pIC50 7.0; rat)
3. repunapanor (inhibitor, inhibition; pIC50 8.6; human)